A biochemical reaction

[Equation]
D-Glutamine + H2O <=> D-Glutamate + Ammonia

[Compounds]
H2O (C00001, H2O)
Ammonia (C00014, NH3)
D-Glutamate (C00217, C5H9NO4)
D-Glutamine (C00819, C5H10N2O3)

[Substrate-product pairs]
D-Glutamate / D-Glutamine (RC00010)

[Pathways]
D-Amino acid metabolism (map00470)
Metabolic pathways (map01100)

The reaction described above: D-glutamine amidohydrolase
KEGG reaction R01579

[Enzymes]
glutaminase (EC 3.5.1.2)
D-glutaminase (EC 3.5.1.35)
glutamin-(asparagin-)ase (EC 3.5.1.38)

[Orthologs]
glutaminase (glsA, GLS, K01425): human GLS2, GLS; E. coli glsA, glsB
glutamin-(asparagin-)ase (aspQ, ansB, K05597)
phosphoribosylformylglycinamidine synthase subunit PurQ / glutaminase (purQ, K23265)

[Cross-references]
RHEA: 22843
